Organism: Homo sapiens
Source: PhosphoSitePlus regulatory sites

Modified sites with a known effect (1):
- K316 ubiquitylation: LLRAPTLkQLEAQRQ | domain Pellino | function: protein degradation | process: autophagy, induced; transcription, inhibited | note: autophagy-dependent degradation | PMID 25483963

Protein: PELI3 (pellino E3 ubiquitin protein ligase family member 3)
Protein type: Adaptor/scaffold; EC 6.3.2.-; EC 6.3.2.19; Ligase; UBIQUITIN LIGASE; Ubiquitin conjugating system; Ubiquitin ligase
UniProt: Q8N2H9
